Organism: Aliivibrio fischeri (Vibrio fischeri)

Member: Long-chain acyl-protein thioester reductase, gene luxC, UniProt P12748, EC 1.2.1.50
  a long-chain fatty aldehyde + NADP(+) + CoA = a long-chain fatty acyl-CoA + NADPH + H(+) [RHEA:15437]
Member: Acyl transferase, gene luxD, UniProt Q9S3Z2, EC 2.3.1.-
  Function: Acyl transferase is part of the fatty acid reductase system required for aldehyde biosynthesis; it produces fatty acids for the luminescent reaction.
  Evidence for the pathway: by sequence model
Member: Long-chain-fatty-acid--luciferin-component ligase, gene luxE, UniProt P24272, EC 6.2.1.19
  a long-chain fatty acid + L-cysteinyl-[protein] + ATP = an S-(long-chain fatty acyl)-L-cysteinyl-[protein] + AMP + diphosphate [RHEA:20101]
  Evidence for the pathway: by similarity

Pathway: fatty acid reduction for biolumincescence (lipid metabolism) in Aliivibrio fischeri (Vibrio fischeri).
